Organism: Dictyostelium discoideum
Source: Gene Ontology annotations (dictyBase)

Regulated targets (4):
- rac1A (P34144), Rho GTPase: target of guanyl-nucleotide exchange factor activity, direct assay, PMID 11285226; target of GTPase activator activity, direct assay, PMID 9188459
- rab14 (P36410), Rab GTPase: target of GTPase activator activity, direct assay, PMID 11285226
- racE (Q23862), Rho GTPase: target of GTPase activator activity, direct assay, PMID 11285226
- P63000: target of GTPase activator activity, direct assay, PMID 9188459

Protein: xacA
Regulator gene: DDB_G0291978, RhoGAP domain-containing protein
